MAP4K5: pathway-derived functional interactions
Reactome functional interaction network. Organism: Homo sapiens.

- MAP4K5 acts on [activation] MAP3K1.
- MAP4K5 is acted on by [activation] TNF, TNFRSF1A, TRADD, TRAF2.